Caption: Extended empirical pathway ICM model based on the theoretical model for the intergenerational transmission of attachment by shown in .
Paper: Identifying Risk and Resilience Factors in the Intergenerational Cycle of Maltreatment: Results From the TRANS-GEN Study Investigating the Effects of Maternal Attachment and Social Support on Child Attachment and Cardiovascular Stress Physiology. Anna Buchheim, et al. Front Hum Neurosci. 2022;16:890262. PMC9341217, F3
Pathway figure: Identifying Risk and Resilience Factors in the Intergenerational Cycle of Maltreatment: Results From the TRANS-GEN Study Investigating the Effects of Maternal Attachment and Social Support on Child Attachment and Cardiovascular Stress Physiology
